ZNT3-ZNT4 proton-coupled zinc antiporter complex
Organism: Homo sapiens
Complex Portal accession: CPX-8443
Also called: SLC30A3-SLC30A4 zinc transporter complex
Assembly: Heterodimer

Proton-coupled zinc ion antiporter which regulates vesicular zinc concentrations

Properties: Forms a dimeric structure with four Zn2+ binding sites within each subunit. The transmembrane domain of each subunit undergoes a large structural rearrangement during the transport cycle. When in the inward-facing state, the higher cytosolic pH environment allows for high-affinity Zn2+ binding at the primary Zn2+ binding site. On moving to the outward-facing state, the primary Zn2+ binding site becomes exposed to the low pH environment of the insulin secretory granule and the subsequent protonation of site, most probably on two histidine residues, effectively reduce the Zn2+ affinity and promotes its release.

Gene Ontology: transmembrane transporter complex (GO:1902495); antiporter activity (GO:0015297); zinc ion transmembrane transporter activity (GO:0005385); zinc ion binding (GO:0008270)

Components:
1. SLC30A4 (Probable proton-coupled zinc antiporter SLC30A4, UniProt O14863), 1 copy
2. SLC30A3 (Probable proton-coupled zinc antiporter SLC30A3, UniProt Q99726), 1 copy

Ligands: Zinc2+ (CHEBI:29105)
Rhea reactions: RHEA:72627
Evidence: physical interaction evidence used in manual assertion (ECO:0000353); intact:EBI-13949438
References: PMID 26728129, PMID 25657003, PMID 33485965, PMID 21548772